Organism: Caulobacter vibrioides (strain ATCC 19089 / CIP 103742 / CB 15) (Caulobacter crescentus)

Sub-pathway: acetoacetate and fumarate from L-phenylalanine
Step 1 of 6: Phenylalanine-4-hydroxylase, gene phhA (CC_1612), UniProt Q9A7V7, EC 1.14.16.1
  (6R)-L-erythro-5,6,7,8-tetrahydrobiopterin + L-phenylalanine + O2 = (4aS,6R)-4a-hydroxy-L-erythro-5,6,7,8-tetrahydrobiopterin + L-tyrosine [RHEA:20273]
  Cofactors: Fe(2+)
Step 4 of 6: Homogentisate 1,2-dioxygenase, gene hmgA (CC_2532), UniProt Q9A5B8, EC 1.13.11.5
  homogentisate + O2 = 4-maleylacetoacetate + H(+) [RHEA:15449]
  Cofactors: Fe cation
  Function: Involved in the catabolism of homogentisate (2,5-dihydroxyphenylacetate or 2,5-OH-PhAc), a central intermediate in the degradation of phenylalanine and tyrosine. Catalyzes the oxidative ring cleavage of the aromatic ring of homogentisate to yield maleylacetoacetate.
  Evidence for the pathway: by sequence model

Pathway: L-phenylalanine degradation (amino-acid degradation) in Caulobacter vibrioides (strain ATCC 19089 / CIP 103742 / CB 15) (Caulobacter crescentus).
